A biochemical reaction

Equation
3'-CMP + H2O <=> Cytidine + Orthophosphate

Compounds
- H2O (C00001, H2O)
- Orthophosphate (C00009, H3PO4)
- Cytidine (C00475, C9H13N3O5)
- 3'-CMP (C05822, C9H14N3O8P)

Substrate-product pairs
- Cytidine / 3'-CMP (RC00078)

Pathways
- Pyrimidine metabolism (map00240)
- Metabolic pathways (map01100)

Name of this reaction: cytidine 3'-phosphate phosphohydrolase
KEGG reaction R02370

Enzymes
- 3'-nucleotidase (EC 3.1.3.6)

Orthologs
- 2',3'-cyclic-nucleotide 2'-phosphodiesterase / 3'-nucleotidase (cpdB, K01119): E. coli cpdB
- 5'/3'-nucleotidase (surE, K03787): Arabidopsis AT1G72880, AT4G14930; E. coli umpG
- 2',3'-cyclic-nucleotide 2'-phosphodiesterase / 3'-nucleotidase / 5'-nucleotidase (yfkN, K08693)

Cross-references
- RHEA: 27897
